IES1 (SGD:S000001881)
Organism: Saccharomyces cerevisiae S288C
Type: Gene Ontology causal activity model

Annotated activities:
- IES1 has no recorded molecular function [GO_REF:0000015]
- IES1 acts in chromatin remodeling [PMID 12887900]
Other statements:
- IES1 (located in cytosol) [PMID 22932476]
- IES1 (located in nucleus) [PMID 14562095]
- IES1 (part of Ino80 complex) [PMID 24034245]